bis(phenylimidazoselenazolyl) diselenide
Mus musculus, Comparative Toxicogenomics Database, MeSH C581290

Effects on cell and tissue processes:
- bis(phenylimidazoselenazolyl) diselenide inhibits the reaction [Nitroprusside results in increased lipid catabolic process], in Brain (PMID 25818048)
- bis(phenylimidazoselenazolyl) diselenide inhibits the reaction [Nitroprusside results in increased protein modification process], in Brain (PMID 25818048)
